MNXR143610: 6-deoxocastasterone,NADPH---hemoprotein reductase:oxygen oxidoreductase (6alpha-hydroxylating)

Reaction: 6alpha-Hydroxycastasterone + [Oxidized NADPH---hemoprotein reductase] + H2O = [Reduced NADPH---hemoprotein reductase] + 6-Deoxocastasterone + O2
Not balanced or not checked.
Compounds:
- 6alpha-Hydroxycastasterone (MNXM1372036; keggC:C15803), C28H50O5, charge 0, SMILES CC(C)[C@H](C)[C@@H](O)[C@H](O)[C@@H](C)[C@H]1CCC2[C@@H]3C[C@H](O)[C@H]4C[C@H](O)[C@H](O)C[C@]4(C)[C@H]3CC[C@@]21C
- [Oxidized NADPH---hemoprotein reductase] (MNXM729103; keggC:C03161)
- H2O (WATER; mnx:WATER), H2O, charge 0, SMILES [H]O[H]
- [Reduced NADPH---hemoprotein reductase] (MNXM728239; keggC:C03024)
- 6-Deoxocastasterone (MNXM735211; keggC:C15802), C28H50O4, charge 0, SMILES CC(C)[C@H](C)[C@@H](O)[C@H](O)[C@@H](C)[C@H]1CCC2[C@@H]3CC[C@H]4C[C@H](O)[C@H](O)C[C@]4(C)[C@H]3CC[C@@]21C
- O2 (MNXM735438; chebi:15379), O2, charge 0, SMILES O=O
EC numbers: 1.14.14.179 (brassinosteroid 6-oxygenase)

The same reaction in each source database:
- KEGG R07450 (6-deoxocastasterone,NADPH---hemoprotein reductase:oxygen oxidoreductase (6alpha-hydroxylating)): 6-Deoxocastasterone + Oxygen + [Reduced NADPH---hemoprotein reductase] <=> 6alpha-Hydroxycastasterone + H2O + [Oxidized NADPH---hemoprotein reductase]
